Regulon: GcvA regulon
Organism: Shewanella frigidimarina NCIMB 400
Source: RegPrecise 3
Regulator type: Transcription factor
Regulation mode: activator (repressor)
Size: 9 genes in 5 operons
Method: comparative genomics reconstruction; positions are relative to the first gene's start codon
Biological process: Glycine metabolism
Effector: Glycine
Regulator family: LysR
Regulator locus tag: Sfri_2783
Regulog: GcvA - Shewanellaceae

Regulated operons:
- SO3342. Sites: ATTATTAAAACTATT at -171 (score 4.3); ATTAGATTAATTAAT at -96 (score 5). Genes: SO3342 (Sfri_0596): putative membrane protein.
- sdaA. Site: ATCAAAAAATCTAAT at -140 (score 4.5). Genes: sdaA (Sfri_2402): L-serine dehydratase 1 (EC 4.3.1.17).
- gcvT-gcvH-gcvP. Site: ATTAGCTAAACTAAT at -131 (score 5.2). Genes: gcvT (Sfri_3151): Aminomethyltransferase (glycine cleavage system T protein) (EC 2.1.2.10); gcvH (Sfri_3150): Glycine cleavage system H protein; gcvP (Sfri_3149): Glycine dehydrogenase [decarboxylating] (glycine cleavage system P protein) (EC 1.4.4.2).
- gcvA-SO1534. Site: ATTAGAAAAACTAAT at -38 (score 5.6). Genes: gcvA (Sfri_2783): Glycine cleavage system transcriptional activator GcvA; SO1534 (Sfri_2782): Predicted hydrolase of the alpha/beta-hydrolase fold.
- kbl-tdh. Site: ATTAGTTTTTTTAAT at -191 (score 5). Genes: kbl (Sfri_3938): 2-amino-3-ketobutyrate coenzyme A ligase (EC 2.3.1.29); tdh (Sfri_3939): L-threonine 3-dehydrogenase (EC 1.1.1.103).
